Compound: 3-Deoxy-D-glycero-D-galacto-non-2-ulopyranosonate 9-phosphate
KEGG compound C21383
Also called: 2-Keto-3-deoxy-D-glycero-D-galacto-nononate 9-phosphate; 3-Deoxy-D-glycero-D-galacto-non-2-ulosonate 9-phosphate; KDN 9-phosphate

## Properties
  Formula: C9H17O12P
  Exact mass: 348.0458
  Mol weight: 348.20

## Reactions
  Phosphoenolpyruvate + D-Mannose 6-phosphate + H2O <=> 3-Deoxy-D-glycero-D-galacto-non-2-ulopyranosonate 9-phosphate + Orthophosphate (R11439, EC 2.5.1.132)
  3-Deoxy-D-glycero-D-galacto-non-2-ulopyranosonate 9-phosphate + H2O <=> 3-Deoxy-D-glycero-D-galacto-non-2-ulopyranosonate + Orthophosphate (R11440, EC 3.1.3.103)

## Pathways
  O-Antigen nucleotide sugar biosynthesis (map00541)
  Metabolic pathways (map01100)
  Biosynthesis of nucleotide sugars (map01250)

## Modules
  CMP-KDN biosynthesis, Man-6P => CMP-KDN (M00954)

## Cross-references
  PubChem: 328082926
